Organism: Homo sapiens

Regulation collected from pathway and interaction resources:
1. AR (Androgen receptor) regulates transcription of [this gene product] [HTRIdb; PMID 20610535]
2. Binding partners, no direction known: BEGAIN [HPRD, SPIKE; PMID 16189514]; CALCOCO2 [HPRD, SPIKE; PMID 16189514, 17145710]; CANX [HPRD, SPIKE; PMID 16169070, 17145710]; CCDC85B [HPRD, SPIKE; PMID 16189514]; EFEMP2 [HPRD, SPIKE; PMID 16189514, 17145710]; HOOK2 [HPRD, SPIKE; PMID 16189514, 17145710]; KRT15 [HPRD, SPIKE; PMID 16189514, 17145710]; KRT19 [HPRD, SPIKE; PMID 16189514]; KRTAP4-12 [HPRD, SPIKE; PMID 16189514, 17145710]; LDOC1 [HPRD, SPIKE; PMID 16189514, 17145710]; NINL [HPRD, SPIKE; PMID 16189514]; TADA2A [HPRD, SPIKE; PMID 16189514, 17145710]; TRAF2 [HPRD, HuRI, SPIKE; PMID 16189514, 17145710]; TRIM37 [HPRD, SPIKE; PMID 16189514, 17145710]; USHBP1 [HPRD, SPIKE; PMID 16189514, 17145710]; VIM [HPRD, SPIKE; PMID 16189514, 17145710]; WDR47 [HPRD, SPIKE; PMID 16169070, 17145710]

Intercellular roles and location: intracellular

Target: FAM107A
Identifier: O95990
Protein name: Actin-associated protein FAM107A